creatinine degradation I (MetaCyc pathway)

4 reactions in ModelSEED biochemistry, ordered through shared intermediates.

1. H2O + Creatinine <=> Creatine
  Creatinine amidohydrolase, rxn01374; EC 3.5.2.10
2. H2O + Creatine => Urea + Sarcosine
  Creatine amidinohydrolase, rxn01142; EC 3.5.3.3
3. H2O + O2 + Sarcosine => H2O2 + Glycine + Formaldehyde
  sarcosine:oxygen oxidoreductase (demethylating), rxn00433; EC 1.5.3.1
4. H2O + Sarcosine + ETF-Oxidized <=> Glycine + Formaldehyde + ETF-Reduced
  sarcosine dehydrogenase, rxn27099; EC 1.5.8.3

Classes: Creatinine Degradation; Amine and Polyamine Degradation; Degradation/Utilization/Assimilation